Pathway: biotin biosynthesis
Organism: Arabidopsis thaliana (Mouse-ear cress)

Class: Cofactor biosynthesis

Sub-pathway: 8-amino-7-oxononanoate from pimeloyl-CoA
Step 1 of 1: 8-amino-7-oxononanoate synthase, gene BIOF (At5g04620), UniProt Q8GW43, EC 2.3.1.47
  6-carboxyhexanoyl-[ACP] + L-alanine + H(+) = (8S)-8-amino-7-oxononanoate + holo-[ACP] + CO2 [RHEA:42288] PMID:16299174
  Cofactors: pyridoxal 5'-phosphate
  Location: Cytoplasm, cytosol. Peroxisome
  Function: Catalyzes the decarboxylative condensation of pimeloyl-[acyl-carrier protein] and L-alanine to produce 8-amino-7-oxononanoate (AON), [acyl-carrier protein], and carbon dioxide (PubMed:16299174, PubMed:21730067). Required for the biosynthesis of D-biotin that prevents light-mediated cell death and modulates defense gene expression, probably by avoiding hydrogen peroxide H(2)O(2) accumulation (PubMed:22126457).
  Evidence for the pathway: experimental (PMID:16299174)

Sub-pathway: 7,8-diaminononanoate from 8-amino-7-oxononanoate (SAM route)
Step 1 of 1: Bifunctional dethiobiotin synthetase/7,8-diamino-pelargonic acid aminotransferase, mitochondrial, gene BIO3-BIO1 (At5g57590), UniProt B0F481, EC 6.3.3.3, 2.6.1.62, 2.6.1.127
  (7R,8S)-7,8-diammoniononanoate + CO2 + ATP => (4R,5S)-dethiobiotin + ADP + phosphate + 3 H(+) [RHEA:15805] PMID:22547782
  (8S)-8-amino-7-oxononanoate + S-adenosyl-L-methionine => S-adenosyl-4-methylsulfanyl-2-oxobutanoate + (7R,8S)-7,8-diammoniononanoate [RHEA:16861] PMID:22547782
  (8S)-8-amino-7-oxononanoate + spermidine => N-(3-aminopropyl)-4-aminobutanal + (7R,8S)-7,8-diammoniononanoate [RHEA:85507] PMID:40028677
  Cofactors: Mg(2+), pyridoxal 5'-phosphate
  Location: Mitochondrion matrix
  Evidence for the pathway: experimental (PMID:22547782)

Sub-pathway: biotin from 7,8-diaminononanoate
Step 1 of 2: Bifunctional dethiobiotin synthetase/7,8-diamino-pelargonic acid aminotransferase, mitochondrial, gene BIO3-BIO1 (At5g57590), UniProt B0F481, EC 6.3.3.3, 2.6.1.62, 2.6.1.127
  (7R,8S)-7,8-diammoniononanoate + CO2 + ATP => (4R,5S)-dethiobiotin + ADP + phosphate + 3 H(+) [RHEA:15805] PMID:22547782
  (8S)-8-amino-7-oxononanoate + S-adenosyl-L-methionine => S-adenosyl-4-methylsulfanyl-2-oxobutanoate + (7R,8S)-7,8-diammoniononanoate [RHEA:16861] PMID:22547782
  (8S)-8-amino-7-oxononanoate + spermidine => N-(3-aminopropyl)-4-aminobutanal + (7R,8S)-7,8-diammoniononanoate [RHEA:85507] PMID:40028677
  Cofactors: Mg(2+), pyridoxal 5'-phosphate
  Location: Mitochondrion matrix
  Evidence for the pathway: experimental (PMID:22547782)
Step 2 of 2: Biotin synthase, mitochondrial, gene BIO2 (At2g43360), UniProt P54967, EC 2.8.1.6
  (4R,5S)-dethiobiotin + (sulfur carrier)-SH + 2 reduced [2Fe-2S]-[ferredoxin] + 2 S-adenosyl-L-methionine = (sulfur carrier)-H + biotin + 2 5'-deoxyadenosine + 2 L-methionine + 2 oxidized [2Fe-2S]-[ferredoxin] [RHEA:22060]
  Cofactors: [4Fe-4S] cluster, [2Fe-2S] cluster
  Location: Mitochondrion
